7,8-dihydroneopterin triphosphate biosynthesis in Cereibacter sphaeroides (strain ATCC 17023 / DSM 158 / JCM 6121 / CCUG 31486 / LMG 2827 / NBRC 12203 / NCIMB 8253 / ATH 2.4.1.) (Rhodobacter sphaeroides)

Class: Cofactor biosynthesis

Sub-pathway: 7,8-dihydroneopterin triphosphate from GTP
Step 1 of 1: GTP cyclohydrolase FolE2, gene folE2 (RHOS4_04330), UniProt Q3J5D3, EC 3.5.4.16
  GTP + H2O = 7,8-dihydroneopterin 3'-triphosphate + formate + H(+) [RHEA:17473]
  Evidence for the pathway: by sequence model
